A compound

[Properties]
Formula: C27H40O6
Exact mass: 460.2825
Mol weight: 460.60

[Classification]
Lipids > ST  Sterol lipids > ST02 Steroids > ST0203 C21 steroids (gluco/mineralocorticoids, progestogins) and derivatives

Name of this compound: Hydrocortisone caproate
KEGG compound C13422
Also called: [2-(11,17-Dihydroxy-10,13-dimethyl-3-oxo-1,2,6,7,8,9,10,11,12,13,14,15,16,17-tetradecahydrocyclopenta[a]phenanthren-17-yl)-2-oxo-ethyl]hexanoate

[Comment]
Same as: D09796

[Cross-references]
CAS: 3593-96-2
PubChem: 586164
ChEBI: 172046 31676
LIPIDMAPS: LMST02030129
J-GLOBAL: J205.524D
